sodium p-perfluorous nonenoxybenzene sulfonate
Mus musculus, Comparative Toxicogenomics Database, MeSH C000723136

Sodium p-perfluorous nonenoxybenzene sulfonate affects the expression of mRNA:
- Acaca, Apoc4, Dgat1, Dgat2, Fah, Fas, Ppara (PMID 35377151)

Sodium p-perfluorous nonenoxybenzene sulfonate results in increased expression of mRNA:
- Acadm, Acox1, Cpt2, Fabp1, Pparg (PMID 35377151)

Sodium p-perfluorous nonenoxybenzene sulfonate results in increased expression of protein:
- Cd36, Pparg, Slc22a5 (PMID 35377151)

Sodium p-perfluorous nonenoxybenzene sulfonate results in decreased expression of mRNA:
- Slc27a2, Slc22a5 (PMID 35377151)

Sodium p-perfluorous nonenoxybenzene sulfonate results in decreased expression of protein:
- Fah (PMID 35377151)

Effects on cell and tissue processes:
- sodium p-perfluorous nonenoxybenzene sulfonate affects amino acid metabolic process, in Serum (PMID 35377151)
- [sodium p-perfluorous nonenoxybenzene sulfonate affects amino acid metabolic process] which results in increased abundance of Alanine, in Serum (PMID 35377151)
- [sodium p-perfluorous nonenoxybenzene sulfonate affects amino acid metabolic process] which results in increased abundance of Methionine, in Serum (PMID 35377151)
- [sodium p-perfluorous nonenoxybenzene sulfonate affects amino acid metabolic process] which results in increased abundance of Phenylalanine, in Serum (PMID 35377151)
- [sodium p-perfluorous nonenoxybenzene sulfonate affects amino acid metabolic process] which results in increased abundance of Proline, in Serum (PMID 35377151)
- [sodium p-perfluorous nonenoxybenzene sulfonate affects amino acid metabolic process] which results in increased abundance of Tyrosine, in Serum (PMID 35377151)
- [sodium p-perfluorous nonenoxybenzene sulfonate affects amino acid metabolic process] which results in increased abundance of Valine, in Serum (PMID 35377151)
- sodium p-perfluorous nonenoxybenzene sulfonate affects carnitine metabolic process, in Serum (PMID 35377151)
- [sodium p-perfluorous nonenoxybenzene sulfonate affects carnitine metabolic process] which results in decreased abundance of Acetylcarnitine, in Serum (PMID 35377151)
- [sodium p-perfluorous nonenoxybenzene sulfonate affects carnitine metabolic process] which results in decreased abundance of decanoylcarnitine, in Serum (PMID 35377151)
- [sodium p-perfluorous nonenoxybenzene sulfonate affects carnitine metabolic process] which results in decreased abundance of hexanoylcarnitine, in Serum (PMID 35377151)
- [sodium p-perfluorous nonenoxybenzene sulfonate affects carnitine metabolic process] which results in decreased abundance of lauroylcarnitine, in Serum (PMID 35377151)
- [sodium p-perfluorous nonenoxybenzene sulfonate affects carnitine metabolic process] which results in decreased abundance of myristoylcarnitine, in Serum (PMID 35377151)
- [sodium p-perfluorous nonenoxybenzene sulfonate affects carnitine metabolic process] which results in decreased abundance of octanoylcarnitine, in Serum (PMID 35377151)
- [sodium p-perfluorous nonenoxybenzene sulfonate affects carnitine metabolic process] which results in decreased abundance of Palmitoylcarnitine, in Serum (PMID 35377151)
- sodium p-perfluorous nonenoxybenzene sulfonate affects fatty acid metabolic process, in Liver (PMID 35377151)
- sodium p-perfluorous nonenoxybenzene sulfonate affects fatty acid metabolic process, in Serum (PMID 35377151)
- [sodium p-perfluorous nonenoxybenzene sulfonate affects fatty acid metabolic process] which affects the abundance of Fatty Acids, Nonesterified, in Serum (PMID 35377151)
- [sodium p-perfluorous nonenoxybenzene sulfonate affects fatty acid metabolic process] which results in decreased abundance of Fatty Acids, Nonesterified, in Liver (PMID 35377151)
- sodium p-perfluorous nonenoxybenzene sulfonate results in increased lipid droplet formation, in Liver (PMID 35377151)
- sodium p-perfluorous nonenoxybenzene sulfonate affects triglyceride metabolic process, in Liver (PMID 35377151)
- sodium p-perfluorous nonenoxybenzene sulfonate affects triglyceride metabolic process, in Serum (PMID 35377151)
- [sodium p-perfluorous nonenoxybenzene sulfonate affects triglyceride metabolic process] which results in increased abundance of Triglycerides, in Liver (PMID 35377151)
- [sodium p-perfluorous nonenoxybenzene sulfonate affects triglyceride metabolic process] which results in increased abundance of Triglycerides, in Serum (PMID 35377151)
